A compound

Properties:
  Formula: C11H18N2O7
  Exact mass: 290.1114
  Mol weight: 290.27

Reactions:
  this compound + H2O <=> Succinate + LL-2,6-Diaminoheptanedioate (R02734, EC 3.5.1.18)
  this compound + 2-Oxoglutarate <=> N-Succinyl-2-L-amino-6-oxoheptanedioate + L-Glutamate (R04475, EC 2.6.1.17)

Pathways:
  Lysine biosynthesis (map00300)
  Metabolic pathways (map01100)
  Microbial metabolism in diverse environments (map01120)
  Biosynthesis of amino acids (map01230)

Modules:
  Lysine biosynthesis, succinyl-DAP pathway, aspartate => lysine (M00016)

This compound is N-Succinyl-LL-2,6-diaminoheptanedioate.
KEGG compound C04421
Also called: N-Succinyl-LL-2,6-diaminopimelate; N-Succinyl-L-2,6-diaminoheptanedioate; N-Succinyl-L-2,6-diaminopimelate

Cross-references:
  PubChem: 7053
  ChEBI: 165894 17279
  KNApSAcK: C00007597
  J-GLOBAL: J978.287G
